Pathway figure: Proposed model for the involvement of NFKB signaling in opioid receptor-expressing immune and neuronal cells
Paper: Nuclear Factor κB Signaling in Opioid Functions and Receptor Gene Expression. Yulong L. Chen, et al. J Neuroimmune Pharmacol. ;1(3):270-279. PMC3446243, F2
Candidate Homo sapiens genes, from OCR of the figure and alias matching: TNF, NGF, PIK3CA, PIK3CB, PIK3CD, PIK3CG, PIK3R3, PIK3R4, PIK3R5, PIK3R6, PIK3R1, PIK3R2, MAP3K1, AKT1, AKT2, AKT3, RELA, SYT1, GORASP1, WNK1, CD40, ARHGEF7, ASCC1, H3P40, OPRD1, OPRK1, OPRL1, OPRM1, IL1A, IL1B

Caption: Proposed model for the involvement of NF-κB signaling in opioid receptor-expressing immune and neuronal cells. Arrows indicate activation of the signaling pathway; the “⊣” signs indicate inhibition of the signaling pathway. Both immune and neuronal cells express opioid receptors. Modulation of NF-κB signaling leads to the regulation of a variety of genes, including the opioid receptor genes and proinflammatory genes. Nitration or nitrosylation of NF-κB may be one of the feedback mechanisms of controlling homeostasis of NF-κB signaling in vivo. Deregulation of NF-κB signaling could result in opioid-mediated immunosuppression, cell survival, morphine tolerance, and physical dependence. MEKK, mitogen-activated protein kinase kinase; IκB, inhibitor of κB protein; p65, NF-κB/p65 subunit; p50, NF-κB/p50 subunit; iNO, inducible NO.
